MNXR200320: reaction in the MetaNetX namespace

Reaction: Aloe emodin anthrone (MNXM40887) + an oxidized flavin (MNXM729100) + H2O (WATER) = a reduced flavin (MNXM728238) + O2 (MNXM735438) + chrysophanol-9-anthrone (MNXM8421)
Not balanced or not checked.
EC numbers: 1.14.14

The same reaction in each source database:
- MetaCyc RXN-23832: chrysophanol-9-anthrone + dioxygen + a reduced [NADPH-hemoprotein reductase] => 1,8-dihydroxy-3-(hydroxymethyl)-10H-anthracen-9-one + H2O + an oxidized [NADPH-hemoprotein reductase]
